Organism: Homo sapiens
Category: Metabolite Pathway / Drug Action

## Compounds and other labels in the diagram
Bexarotene

Pathway: Bexarotene Drug Metabolism Action Pathway (SMP0142767, PW144435)